Organism: Mycobacterium bovis (strain BCG / Pasteur 1173P2)

Sub-pathway: AMP from ADP
Step 1 of 1: Adenylate kinase, gene adk (BCG_0783), UniProt A1KGL4, EC 2.7.4.3
  AMP + ATP = 2 ADP [RHEA:12973]
  Location: Cytoplasm
  Function: Catalyzes the reversible transfer of the terminal phosphate group between ATP and AMP. Plays an important role in cellular energy homeostasis and in adenine nucleotide metabolism.
  Evidence for the pathway: by sequence model

Sub-pathway: AMP from adenine
Step 1 of 1: Adenine phosphoribosyltransferase, gene apt (BCG_2607c), UniProt A1KLT2, EC 2.4.2.7
  AMP + diphosphate = 5-phospho-alpha-D-ribose 1-diphosphate + adenine [RHEA:16609]
  Location: Cytoplasm
  Evidence for the pathway: by sequence model

Pathway: AMP biosynthesis via salvage pathway (purine metabolism) in Mycobacterium bovis (strain BCG / Pasteur 1173P2).
